CNIH4 (Homo sapiens): relations recorded in Comparative Toxicogenomics Database
Gene-to-gene relations here were derived automatically, often by joining two papers through a shared chemical. They need not mean that one gene acts on the other.

CNIH4 has its state changed by AQP7 [PMID 11972053, 32406909]; AQP9 [PMID 11972053, 19341753, 32406909]; AS3MT [PMID 28537708, 32406909]; CTSL [PMID 23968587, 32406909]; GSTO1 [PMID 16930657, 32406909]; PNP [PMID 12928150, 19248796, 32406909]; SLCO1B1 [PMID 16479312, 32406909].
CNIH4 is affected by 2-methylcholine [PMID 21179406]; 4-phenylbutyric acid [PMID 14583596]; CGP 52608 [PMID 28238834]; Lactic Acid [PMID 30851411]; Salinomycin [PMID 19682730]; Selenium [PMID 19244175]; all-trans-retinoic acid [PMID 23724009, 33167477]; arsenite(3-) [PMID 32406909]; benzo[a]pyrene [PMID 27901495]; bisphenol A [PMID 32981897]; chloropicrin [PMID 26352163]; cisplatin [PMID 27392435]; copper(II) sulfate [PMID 19549813]; cyclosporin A [PMID 20106945]; dicrotophos [PMID 28302478]; ethyl methanesulfonate [PMID 23649840]; formaldehyde [PMID 23649840]; ivermectin [PMID 32959892]; methyl methanesulfonate [PMID 23649840]; paracetamol [PMID 29067470]; sunitinib [PMID 31533062]; trichostatin A [PMID 24935251]; valproic acid [PMID 19101580, 29154799]; vorinostat [PMID 27188386].
CNIH4 is in a complex with G3BP1; RORA.